MNXR168124: acyl-CoA 5-desaturase

Reaction: AH2 (MNXM1105763) + (11Z,14Z,17Z)-eicosatrienoyl-CoA (MNXM1363913) + O2 (MNXM735438) = (5Z,11Z,14Z,17Z)-eicosatetraenoyl-CoA (MNXM13596) + A (MNXM35) + 2 H2O (WATER)
Not balanced or not checked.
Compounds:
- AH2 (MNXM1105763; chebi:17499), H4*, charge 0, SMILES [H][*]([H])([H])[H]
- (11Z,14Z,17Z)-eicosatrienoyl-CoA (MNXM1363913; chebi:74328), C41H64N7O17P3S, charge -4, SMILES CC/C=C\C/C=C\C/C=C\CCCCCCCCCC(=O)SCCNC(=O)CCNC(=O)[C@H](O)C(C)(C)COP(=O)([O-])OP(=O)([O-])OC[C@H]1O[C@@H](N2C=NC3=C2N=CN=C3N)[C@H](O)[C@@H]1OP(=O)([O-])[O-]
- O2 (MNXM735438; chebi:15379), O2, charge 0, SMILES O=O
- (5Z,11Z,14Z,17Z)-eicosatetraenoyl-CoA (MNXM13596; chebi:78664), C41H62N7O17P3S, charge -4, SMILES CC/C=C\C/C=C\C/C=C\CCCC/C=C\CCCC(=O)SCCNC(=O)CCNC(=O)[C@H](O)C(C)(C)COP(=O)([O-])OP(=O)([O-])OC[C@H]1O[C@@H](N2C=NC3=C2N=CN=C3N)[C@H](O)[C@@H]1OP(=O)([O-])[O-]
- A (MNXM35; chebi:13193), H4*, charge 0, SMILES [H][*]([H])([H])[H]
- H2O (WATER; mnx:WATER), H2O, charge 0, SMILES [H]O[H]
EC numbers: 1.14.19.37 (acyl-CoA 5-desaturase)

The same reaction in each source database:
- Rhea 42164: (11Z,14Z,17Z)-eicosatrienoyl-CoA + AH2 + O2 = (5Z,11Z,14Z,17Z)-eicosatetraenoyl-CoA + A + 2 H2O
